EC 1.11.1.7: peroxidase (BRENDA) (part 10 of 10)
Reaction: 2 phenolic donor +

Protein in Cytisus multiflorus: studied in [Perez Galende 2015]
Substrates and products in Cytisus multiflorus: 2 guaiacol + H2O2 -> 3,3'-dimethoxy-4,4'-biphenylquinone + H2O [Perez Galende 2015]
KM in Cytisus multiflorus: 3.9 mM for H2O2 (pH 6.0, 25°C) [Perez Galende 2015]; 7.5 mM for guaiacol (pH 6.0, 25°C) [Perez Galende 2015]
Specific activity in Cytisus multiflorus: 17961 µmol/min/mg (pH 6.0, 25°C) [Perez Galende 2015]
Subunits in Cytisus multiflorus: monomer (1 * 49000, SDS-PAGE) [Perez Galende 2015]
Molecular weight in Cytisus multiflorus: 51000 Da (gel filtration) [Perez Galende 2015]
pH stability in Cytisus multiflorus: 4-11 [Perez Galende 2015]

Protein in Flavobacterium sp.: strain ATCC 39723 [Cao 1993]
Substrates and products in Flavobacterium sp.: 2,4-dichlorophenol + H2O2 -> ? [Cao 1993]; 3,5-dimethyl-4-hydroxy-azobenzene-4'-sulfonic acid + H2O2 -> ? [Cao 1993]; overview of different dyes that are oxidated by this enzyme [Cao 1993]
Cofactors in Flavobacterium sp.: heme [Cao 1993]
Localisation in Flavobacterium sp.: extracellular [Cao 1993]
pH optimum in Flavobacterium sp.: 7-8 (for azo dye oxidation) [Cao 1993]

Protein in Coprinopsis cinerea: studied in [Bratkovskaja 2004]
Substrates and products in Coprinopsis cinerea: 1-naphthol + H2O2 -> ? + H2O (peroxidase is inactived during oxidation) [Bratkovskaja 2004]; 2-naphthol + H2O2 -> ? + H2O (peroxidase is inactived during oxidation) [Bratkovskaja 2004]; 4-hydroxybiphenyl + H2O2 -> ? + H2O (peroxidase is inactived during oxidation) [Bratkovskaja 2004]
KM in Coprinopsis cinerea: 0.03 mM for 4-Hydroxybiphenyl (25°C, pH 5.5) [Bratkovskaja 2004]; 0.18 mM for 2-naphthol (25°C, pH 5.5) [Bratkovskaja 2004]; 0.75 mM for 1-naphthol (25°C, pH 5.5) [Bratkovskaja 2004]

Protein in Pyrus pyrifolia: POD1 (K9URQ0) [Shi 2019]
Function in Pyrus pyrifolia: metabolism (rain shelter treatment may affect phenylalanine lignin monomer synthesis and subsequent cork accumulation by altering the expression or enzyme activities of phenylalanine ammonia lyase (PAL), catechol-O-methyltransferase (COMT), cinnamoyl-CoA reductase (CCR), cinnamyl alcohol dehydrogenase (CAD), peroxidase (POD), and omega-hydroxypalmitate O-feruloyl transferase (HHT1), thus decreasing exocarp russet accumulation in semi-russet pear) [Shi 2019]
Expression in Pyrus pyrifolia: down-regulated (significantly down-regulated in the rain shelter group compared to those in the control group) [Shi 2019]
Source tissue in Pyrus pyrifolia: fruit [Shi 2019]
Application in Pyrus pyrifolia: agriculture (rain shelter treatment may affect phenylalanine lignin monomer synthesis and subsequent cork accumulation by altering the expression or enzyme activities of phenylalanine ammonia lyase (PAL), catechol-O-methyltransferase (COMT), cinnamoyl-CoA reductase (CCR), cinnamyl alcohol dehydrogenase (CAD), peroxidase (POD), and omega-hydroxypalmitate O-feruloyl transferase (HHT1), thus decreasing exocarp russet accumulation in semi-russet pear) [Shi 2019]
Names used in Pyrus pyrifolia: peroxidase [Shi 2019]; POD1 [Shi 2019]

Protein in Cynara cardunculus var. scolymus: studied in [Mejri 2019]
Substrates and products in Cynara cardunculus var. scolymus: catechol + H2O2 -> ? + H2O [Mejri 2019]; guaiacol + H2O2 -> ? + H2O [Mejri 2019]; o-dianisidine + H2O2 -> ? + H2O [Mejri 2019]
Source tissue in Cynara cardunculus var. scolymus: stem [Mejri 2019]
Temperature optimum in Cynara cardunculus var. scolymus: 50 [Mejri 2019]
pH Optimum in Cynara cardunculus var. scolymus: 6 in phosphate buffer using o-dianisidine, pH 8 in Tris-buffer using catechol, and pH 7 in phosphate buffer using guaiacol as substrate [Mejri 2019]

Protein in Pisum sativum: studied in [Mejri 2019]
Substrates and products in Pisum sativum: catechol + H2O2 -> ? + H2O [Mejri 2019]; guaiacol + H2O2 -> tetraguaiacol + H2O [Mejri 2019]; o-dianisidine + H2O2 -> ? + H2O [Mejri 2019]
Source tissue in Pisum sativum: pod [Mejri 2019]
Temperature optimum in Pisum sativum: 60 [Mejri 2019]
pH Optimum in Pisum sativum: 6 in acetate buffer with guaiacol as substrate [Mejri 2019]

Protein in Vicia faba: studied in [Mejri 2019]
Substrates and products in Vicia faba: catechol + H2O2 -> ? + H2O [Mejri 2019]; guaiacol + H2O2 -> ? + H2O [Mejri 2019]; o-dianisidine + H2O2 -> ? + H2O [Mejri 2019]
Source tissue in Vicia faba: pod [Mejri 2019]
Temperature optimum in Vicia faba: 60 [Mejri 2019]
pH Optimum in Vicia faba: 6 8 phosphate buffer using o-dianisidine as substrate or Tris-buffer using catechol as substrate [Mejri 2019]

Protein in Elizabethkingia meningoseptica T-2799: studied in [Koga 1999]
Substrates and products in Elizabethkingia meningoseptica T-2799: 2,2'-azino-bis(3-ethylbenzthiazole-6-sulfonic acid) + H2O2 -> ? [Koga 1999]; 4-aminoantipyrine + H2O2 -> ? [Koga 1999]; guaiacol + H2O2 -> tetraguaiacol + H2O [Koga 1999]; N-ethyl-N-(2-hydroxy-3-sulfopropyl)-m-toluidine + H2O2 -> ? [Koga 1999]; phenol + H2O2 -> ? [Koga 1999]

Protein in Pleurotus ostreatus NFFA: studied in [Shin 1997]
Substrates and products in Pleurotus ostreatus NFFA: crystal violet + H2O2 -> ? [Shin 1997]; phenol red + H2O2 -> ? [Shin 1997]; Remazol Brilliant Blue R + H2O2 -> ? [Shin 1997]; sinapic acid + H2O2 -> ? [Shin 1997]; syringic acid + H2O2 -> ? [Shin 1997]

Protein in Nicotiana tabacum Xanthi: two isozymes named Af and Cn [Kim 1980]
Substrates and products in Nicotiana tabacum Xanthi: chlorogenic acid + H2O2 -> ? [Kim 1980]; esculetin + H2O2 -> ? [Kim 1980]; ferulic acid + H2O2 -> ? [Kim 1980]; guaiacol + H2O2 -> tetraguaiacol + H2O [Kim 1980]; scopoletin + H2O2 -> ? [Kim 1980]

Protein in Vitis vinifera: studied in [Cosio 2009]
Natural substrates and products in Vitis vinifera: class III peroxidases are involved in cell wall metabolism, lignification, wound healing, auxin catabolism, removal of H2O2, oxidation of toxic reductants, defence against pathogen or insect attack, as well as symbiosis and normal cell growth, and can generate highly reactive reactive oxygen species [Cosio 2009]
Cofactors in Vitis vinifera: heme [Cosio 2009]
Localisation in Vitis vinifera: cell wall [Cosio 2009]
Names used in Vitis vinifera: class III plant peroxidase [Cosio 2009]; Prx07 (isoform) [Cosio 2009]

Protein in Malus domestica: variant Fuji [Jang 2011]
Substrates and products in Malus domestica: guaiacol + H2O2 -> tetraguaiacol + H2O [Jang 2011]
Expression in Malus domestica: down-regulated (the combined treatment of ultrasound and ascorbic acid inactivates peroxidase, whilst the individual treatment of ultrasound or ascorbic acid has inverse and limited inhibitory effect on the enzyme) [Jang 2011]
Source tissue in Malus domestica: fruit [Jang 2011]
Application in Malus domestica: nutrition (POD is an indicator of quality deterioration such as flavour loss and various biodegradation reactions, and is also relevant to enzymatic browning) [Jang 2011]
Names used in Malus domestica: POD [Jang 2011]

Protein in Streptomyces lividans SLI4211: studied in [Chaplin 2017]
Substrates and products in Streptomyces lividans SLI4211: 2 guaiacol + H2O2 -> 3,3'-dimethoxy-4,4'-biphenylquinone + H2O [Chaplin 2017]; 2 K4[Fe(CN)6] + H2O2 -> K3[Fe(CN)6] + H2O + K2O [Chaplin 2017]; 2 veratryl alcohol + H2O2 -> 2 veratraldehyde + H2O [Chaplin 2017]; 2,2'-azino-bis(3-ethylbenzthiazole-6-sulfonic acid) + H2O2 -> ? [Chaplin 2017]; for most substrates, the value of kcat/Km measured by steady-state kinetics is equal to the slowest step in catalysis measured by stopped-flow spectroscopy, namely the decay of the ferryl FeIV=O species (compound II) to form the ferric species [Chaplin 2017]

Protein in Persea americana Mill, cv. Hass: studied in [Rojas-Reyes 2014]
Substrates and products in Persea americana Mill, cv. Hass: 2 guaiacol + H2O2 -> 3,3'-dimethoxy-4,4'-biphenylquinone + H2O [Rojas-Reyes 2014]; 2,2'-azinobis(3-ethylbenzthiazoline-6-sulfonic acid) + H2O2 -> ? + H2O [Rojas-Reyes 2014]; caffeic acid + H2O2 -> ? + H2O [Rojas-Reyes 2014]; o-dianisidine + H2O2 -> ? + H2O [Rojas-Reyes 2014]; pyrogallol + H2O2 -> ? + H2O [Rojas-Reyes 2014]

Protein in Hordeum vulgare: barley [Rasmussen 1998]
Substrates and products in Hordeum vulgare: transient-state kinetic analysis [Rasmussen 1998]
Metals and ions in Hordeum vulgare: Ca2+ (biphasic kinetics, binding of Ca2+ is strongly pH-dependent) [Rasmussen 1998]
Source tissue in Hordeum vulgare: caryopsis [Rasmussen 1998]
pH stability in Hordeum vulgare: 3-11 (fairly stable) [Rasmussen 1998]

Protein in Mentha arvensis: studied in [Shalini 2007]
Substrates and products in Mentha arvensis: guaiacol + H2O2 -> tetraguaiacol + H2O [Shalini 2007]
Source tissue in Mentha arvensis: leaf [Shalini 2007]
Thermal stability in Mentha arvensis: 70-100 °C (activity decreases at 70°C and above) [Shalini 2007]
Names used in Mentha arvensis: POD [Shalini 2007]

Protein in Sesbania rostrata: studied in [Cosio 2009]
Natural substrates and products in Sesbania rostrata: class III peroxidases are involved in cell wall metabolism, lignification, wound healing, auxin catabolism, removal of H2O2, oxidation of toxic reductants, defence against pathogen or insect attack, as well as symbiosis and normal cell growth, and can generate highly reactive reactive oxygen species [Cosio 2009]
Cofactors in Sesbania rostrata: heme [Cosio 2009]
Names used in Sesbania rostrata: class III plant peroxidase [Cosio 2009]; Prx1 (isoform) [Cosio 2009]

Protein in synthetic construct: studied in [Loughran 2014]
Inhibitors (-) in synthetic construct: H2O2 (at 40 mM, 50% inactivation within 30 min at 25°C) [Loughran 2014]
Variants in synthetic construct: application of maximum likelihood methods to infer an amino acid sequence consistent with the most recent common ancestor of plant peroxidases, the grandparent, and cloning and expression in Escherichia coli [Loughran 2014]
Subunits in synthetic construct: x * 54000, calculated [Loughran 2014]
Thermal stability in synthetic construct: 45 °C (10 min, 50% residual activity) [Loughran 2014]

Protein in Pseudomonas aeruginosa: studied in [Ali 2019]
Substrates and products in Pseudomonas aeruginosa: guaicol + H2O2 -> tetraguaiacol + 2 H2O [Ali 2019]
Function in Pseudomonas aeruginosa: physiological function (peroxidase is a class of oxidation-reduction reaction enzyme that is useful for accelerating many oxidative reactions that protect cells from the harmful effects of free radicals) [Ali 2019]
Purification in Pseudomonas aeruginosa: salt precipitation, dialysis, gel filtrations and ion exchange chromatographic techniques [Ali 2019]
Application in Pseudomonas aeruginosa: pharmacology (the enzyme is used as anticancer agent, which is verified by using three concentration of enzyme (0.010, 0.015, 0.020 mM/ml) which show a significant kill for Mcf-7 cells at (0.015 mg/ml), with cytotoxicity activity reaching (45%)) [Ali 2019]

Protein in Nicotiana sylvestris: tobacco [Lindgren 2000]
Substrates and products in Nicotiana sylvestris: 2,2'-azino-bis(3-ethylbenzthiazole-6-sulfonic acid) + H2O2 -> ? [Lindgren 2000]
Specific activity in Nicotiana sylvestris: 1680 µmol/min/mg (with 2,2'-azino-bis(3-ethylbenzthiazole-6-sulfonic acid)) [Lindgren 2000]
Post-translational modification in Nicotiana sylvestris: glycoprotein (11% glycosylated) [Lindgren 2000]

Protein in Landoltia punctata: studied in [Cosio 2009]
Natural substrates and products in Landoltia punctata: class III peroxidases are involved in cell wall metabolism, lignification, wound healing, auxin catabolism, removal of H2O2, oxidation of toxic reductants, defence against pathogen or insect attack, as well as symbiosis and normal cell growth, and can generate highly reactive reactive oxygen species [Cosio 2009]
Cofactors in Landoltia punctata: heme [Cosio 2009]
Names used in Landoltia punctata: class III plant peroxidase [Cosio 2009]

Protein in Lichtheimia corymbifera: A0A068RV79, A0A068S1N8 [Abd El-Rahim 2019]
Substrates and products in Lichtheimia corymbifera: 2 pyrogallol + H2O2 -> ? + H2O [Abd El-Rahim 2019]
Molecular weight in Lichtheimia corymbifera: 30910 Da (calculated from sequence) [Abd El-Rahim 2019]; 40160 Da (calculated from sequence) [Abd El-Rahim 2019]

Protein in Scutellaria baicalensis: three isozymes named peroxidase 1, 2 and 3 [Morimoto 1999]
Source tissue in Scutellaria baicalensis: callus [Morimoto 1999]
Stability in Scutellaria baicalensis: elicitor treatment or mechanical damage causes insolubilization of peroxidase 1 into cell walls, the enzyme binds autocatalytically to lignin in presence of H2O2 [Morimoto 1999]

Protein in Streptomyces thermoviolaceus NCIMB 10076: multiple isoforms of peroxidase when grown on xylan as primary carbon source, predominant are P-3 and P-5 [Iqbal 1994]
Substrates and products in Streptomyces thermoviolaceus NCIMB 10076: 2,2'-azino-bis(3-ethylbenzthiazole-6-sulfonic acid) + H2O2 -> ? [Iqbal 1994]; 2,4-dichlorophenol + H2O2 -> ? [Iqbal 1994]

Protein in Aggregatibacter actinomycetemcomitans IDH781: qpo (A2A1C5) [Takashima 2008]
Substrates and products in Aggregatibacter actinomycetemcomitans IDH781: QPO catalyzes the reduction of H2O2 but not tert-butyl hydroperoxide and cumene hydroperoxide [Takashima 2008]; ubiquinol-1 + H2O2 -> ? + H2O [Takashima 2008]

Protein in Neisseria gonorrhoeae FA 1090: NGO_0994 (Q5F809) [Nobrega 2017]
Substrates and products in Neisseria gonorrhoeae FA 1090: 2,2'-azinobis(3-ethylbenzthiazoline-6-sulfonic acid) + H2O2 -> ? + H2O [Nobrega 2017]; the rate-limiting step in the catalytic cycle is the electron transfer between the two hemes [Nobrega 2017]

Protein in Medicago arborea: studied in [Gallego 2014]
Source tissue in Medicago arborea: callus (decrease in soluble peroxidase activity in embryonic calli at the time at which the somatic embryos begin to appear) [Gallego 2014]; embryo (decrease in soluble peroxidase activity in embryonic calli at the time at which the somatic embryos begin to appear) [Gallego 2014]

Protein in Gelatoporia subvermispora B: A0A2I7M8T7 [Lin 2018]
Natural substrates and products in Gelatoporia subvermispora B: 2 Mn(II) + 2 H+ + H2O2 -> 2 Mn(III) + 2 H2O [Lin 2018]
Substrates and products in Gelatoporia subvermispora B: 2,6-dimethoxyphenol + 2 H+ + H2O2 -> oxidized 2,6-dimethoxyphenol + 2 H2O (Mn2+ is absolutely required for the activity) [Lin 2018]

Protein in Arundo donax / Butia capitata / Jubaea chilensis / Sabal minor / Washingtonia filifera: studied in [Caramyshev 2006]
Source tissue in Arundo donax / Butia capitata / Jubaea chilensis / Sabal minor / Washingtonia filifera: leaf [Caramyshev 2006]

Protein in Sorghum bicolor SK 5912: studied in [Nnamchi 2016]
Substrates and products in Sorghum bicolor SK 5912: 2 guaiacol + H2O2 -> 3,3'-dimethoxy-4,4'-biphenylquinone + H2O (27% of the activity with 2,4-dichlorophenol) [Nnamchi 2016]

Protein in Lichtheimia corymbifera JMRC:FSU:9682: A0A068RV79, A0A068S1N8 [Abd El-Rahim 2019]
Substrates and products in Lichtheimia corymbifera JMRC:FSU:9682: 2 pyrogallol + H2O2 -> ? + H2O [Abd El-Rahim 2019]

Protein in Sulfolobus acidocaldarius 7: cyp119 (Q55080) [Tschirret-Guth 2001]

References:
[Lindgren 2000] Lindgren, A.; Ruzgas, T.; Gorton, L.; Csoregi, E.; Bautista Ardila, G.; Sakharov, I.Y.; Gazaryan, I.G. Biosensors based on novel peroxidases with improved properties in direct and mediated electron transfer (2000), Biosens. Bioelectron., 15, 491-497.
[Koga 1999] Koga, S.; Ogawa, J.; Choi, Y.; Shimizu, S. Novel bacterial peroxidase without catalase activity from Flavobacterium meningosepticum: purification and characterization (1999), Biochim. Biophys. Acta, 1435, 117-126.
[Morimoto 1999] Morimoto, S.; Tateishi, N.; Inuyama, M.; Taura, F.; Tanaka, H.; Shoyama, Y. Identification and molecular characterization of novel peroxidase with structural protein-like properties (1999), J. Biol. Chem., 274, 26192-26198.
[Rasmussen 1998] Rasmussen, C.B.; Hiner, A.N.P.; Smith, A.T.; Welinder, K.G. Effect of calcium, other ions, and pH on the reactions of barley peroxidase with hydrogen peroxide and fluoride. Control of activity through conformational change (1998), J. Biol. Chem., 273, 2232-2240.
[Shin 1997] Shin, K.S.; Oh, I.K.; Kim, C.J. Production and purification of Remazol Brilliant Blue R decolorizing peroxidase from the culture filtrate of Pleurotus ostreatus (1997), Appl. Environ. Microbiol., 63, 1744-1748.
[Iqbal 1994] Iqbal, M.; Mercer, D.K.; Miller, P.G.G.; McCarthy, A.J. Thermostable extracellular peroxidases from Streptomyces thermoviolaceus (1994), Microbiology, 140, 1457-1465.
[Cao 1993] Cao, W.; Mahadevan, B.; Crawford, D.L.; Crawford, R.L. Characterization of an extracellular azo dye-oxidizing peroxidase from Flavobacterium sp. ATCC 39723 (1993), Enzyme Microb. Technol., 15, 810-817.
[Kim 1980] Kim, S.S.; Wender, S.H.; Smith, E.C. Isolation and characterization of two isoperoxidases from tobacco tissue cultures (1980), Phytochemistry, 19, 165-168.
[Bratkovskaja 2004] Bratkovskaja, I.; Vidziunaite, R.; Kulys, J. Oxidation of phenolic compounds by peroxidase in the presence of soluble polymers (2004), Biochemistry, 69, 985-992.
[Caramyshev 2006] Caramyshev, A.V.; Firsova, Y.N.; Slastya, E.A.; Tagaev, A.A.; Potapenko, N.V.; Lobakova, E.S.; Pletjushkina, O.Y.; Sakharov, I.Y. Purification and characterization of windmill palm tree (Trachycarpus fortunei) peroxidase (2006), J. Agric. Food Chem., 54, 9888-9894.
[Takashima 2008] Takashima, E.; Konishi, K. Characterization of a quinol peroxidase mutant in Aggregatibacter actinomycetemcomitans (2008), FEMS Microbiol. Lett., 286, 66-70.
[Shalini 2007] Shalini, G.R.; Shivhare, U.S.; Basu, S. Thermal inactivation kinetics of peroxidase in mint leaves (2007), J. Food Eng., 85, 147-153.
[Cosio 2009] Cosio, C.; Dunand, C. Specific functions of individual class III peroxidase genes (2009), J. Exp. Bot., 60, 391-408.
[Jang 2011] Jang, J.; Moon, K. Inhibition of polyphenol oxidase and peroxidase activities on fresh-cut apple by simultaneous treatment of ultrasound and ascorbic acid (2011), Food Chem., 124, 444-449.
[Tschirret-Guth 2001] Tschirret-Guth, R.A.; Koo, L.S.; Hoa, G.H.; Ortiz De Montellano, P.R. Reversible pressure deformation of a thermophilic cytochrome P450 enzyme (CYP119) and its active-site mutants (2001), J. Am. Chem. Soc., 123, 3412-3417.
[Loughran 2014] Loughran, N.B.; OConnell, M.J.; OConnor, B.; OFagain, C. Stability properties of an ancient plant peroxidase (2014), Biochimie, 104, 156-159 .
[Chaplin 2017] Chaplin, A.K.; Wilson, M.T.; Worrall, J.A.R. Kinetic characterisation of a dye decolourising peroxidase from Streptomyces lividans new insight into the mechanism of anthraquinone dye decolourisation (2017), Dalton Trans., 46, 9420-9429 .
[Perez Galende 2015] Perez Galende, P.; Hidalgo Cuadrado, N.; Arellano, J.B.; Gavilanes, F.; Kostetsky, E.Y.; Zhadan, G.G.; Villar, E.; Roig, M.G.; Kennedy, J.F.; Shnyrov, V.L. Purification and structural stability of white Spanish broom (Cytisus multiflorus) peroxidase (2015), Int. J. Biol. Macromol., 72, 718-723 .
[Nnamchi 2016] Nnamchi, C.I.; Parkin, G.; Efimov, I.; Basran, J.; Kwon, H.; Svistunenko, D.A.; Agirre, J.; Okolo, B.N.; Moneke, A.; Nwanguma, B.C.; Moody, P.C.; Raven, E.L. Structural and spectroscopic characterisation of a heme peroxidase from sorghum (2016), J. Biol. Inorg. Chem., 21, 63-70 .
[Nobrega 2017] Nobrega, C.S.; Raposo, M.; Van Driessche, G.; Devreese, B.; Pauleta, S.R. Biochemical characterization of the bacterial peroxidase from the human pathogen Neisseria gonorrhoeae (2017), J. Inorg. Biochem., 171, 108-119 .
[Gallego 2014] Gallego, P.; Martin, L.; Blazquez, A.; Guerra, H.; Villalobos, N. Involvement of peroxidase activity in developing somatic embryos of Medicago arborea L. Identification of an isozyme peroxidase as biochemical marker of somatic embryogenesis (2014), J. Plant Physiol., 171, 78-84 .
[Rojas-Reyes 2014] Rojas-Reyes, J.; Robles-Olvera, V.; Carvajal-Zarrabal, O.; Castro Matinez, C.; Waliszewski, K.; Aguilar-Uscanga, M. Purification and characterization of peroxidase from avocado (Persea americana Mill, cv. Hass) (2014), J. Sci. Food Agric., 94, 1844-1853 .
[Shi 2019] Shi, C.; Qi, B.; Wang, X.; Shen, L.; Luo, J.; Zhang, Y. Proteomic analysis of the key mechanism of exocarp russet pigmentation of semi-russet pear under rainwater condition (2019), Sci. Hortic., 254, 178-186 .
[Mejri 2019] Mejri, F.; Karmali, A.; Jaoued, N.; Casabianca, H.; Hosni, K. Purification and partial characterization of peroxidases from three food waste by-products broad bean pods, pea pods, and artichoke stems (2019), Appl. Biochem. Biotechnol., 189, 576-588 .
[Ali 2019] Ali, E.; Mohammed, K. Extraction, purification and characterization of peroxidase from Pseudomonas aeruginosa and utility as antioxidant and anticancer (2019), Baghdad Sci. J., 16, 824-8330 .
[Abd El-Rahim 2019] Abd El-Rahim, W.; Abdel Azeiz, A.; Moawad, H.; Sadowsky, M. Identification and characterization of two peroxidases from Lichtheimia corymbifera (2019), Biocatal. Agricult. Biotechnol., 18, 10095 .
[Lin 2018] Lin, M.I.; Nagata, T.; Katahira, M. High yield production of fungal manganese peroxidases by E. coli through soluble expression, and examination of the activities (2018), Protein Expr. Purif., 145, 45-52 .